Pathway figure: Nano‐LYTAC‐induced CTGF degradation for TNBC therapy
Paper: A Self‐Assembling LYTAC Mediates CTGF Degradation and Remodels Inflammatory Tumor Microenvironment for Triple‐Negative Breast Cancer Therapy. Jia‐Yi Lin, et al. Adv Sci (Weinh). 2025 Jun;12(23). PMC12199414, S1
Possible Homo sapiens genes, matched automatically to the figure's text: CLYBL, CCN2, IGF2R, TGFB1, TGFB2, TGFB3, TGFBR1, TGFBR2, TGFBR3, SMAD3, NOTCH3, KAT2B, IL6, CXCL8

Caption: Schematic illustration of Nano‐LYTAC‐induced CTGF degradation for TNBC therapy. a) Design, synthesis, and TME‐responsive LYTAC release of Nano‐LYTAC. b) The CTGF‐LYTAC, CL8‐M6P3, facilitates the attachment of CTGF to CI‐M6PR, leading to CTGF internalization and degradation in TNBC cells via the endo‐lysosomal pathway. The depletion of CTGF downregulates the downstream TGF‐β signaling pathway to inhibit TNBC growth and metastasis, and disrupts the TNBC‐CAF cell crosstalk to alleviate the inflammatory TME
